fullerol C60(OH)24
Danio rerio, Comparative Toxicogenomics Database, MeSH C408042

Fullerol C60(OH)24 results in decreased expression of mRNA:
- cops4, cry1a, cry1b, cry2, cry-dash, cyp24a1, fkbp5, guca1c, mknk2b, nfil3-6, pde6ha, pdk2b, per2, ptgdsb.1, scamp5a, sgk1, tefa, zp3a.2 (PMID 21513982)

Fullerol C60(OH)24 results in increased expression of mRNA:
- acvr2ba, ctss2.2, erich1, serpinh1b (PMID 21513982)
